EC 3.4.24.25: vibriolysin (BRENDA)
Reaction: Preferential cleavage of bonds with bulky hydrophobic groups in P2 and P1'. Phe at P1' is the most favoured residue, which distinguished this enzyme from thermolysin
Class: Hydrolases > Acting on peptide bonds (peptidases) > Metalloendopeptidases
Synonyms: Aeromonas proteolytica neutral proteinase, Proteinase, Aeromonas proteolytica neutral, Aeromonas neutral protease, EC 3.4.24.4, Aeromonolysin, Vibriolysin, hAPA, hemagglutinin/protease HA/P, MvP1, NprV-R, E495, MCP-02, HA/protease

Protein in Vibrio proteolyticus: studied in [Wilkes 1976, Wilkes 1988, Bayliss 1980, Holmquist 1976, Sonoda 2009]; nprV (Q00971) [Sonoda 2008]
Natural substrates and products in Vibrio proteolyticus: aminopeptidase + H2O -> ? (vibriolysin activates aminopeptidase) [Sonoda 2009]
Substrates and products in Vibrio proteolyticus: casein + H2O -> ? [Wilkes 1976]; furylacryloyl-Gly-Leu-NH2 + H2O -> furylacryloyl-Gly + Leu-NH2 [Wilkes 1976, Holmquist 1976]; Gelatin + H2O -> ? [Wilkes 1976]; preference for bonds of the type X-Phe, X-Leu, X-Tyr to which a hydrophobic residue contributes the amino group, and whereas it is essential that the NH2-terminal position of dipeptide substrates be blocked, the enzyme hydrolyzes substrates with free carboxyl groups [Wilkes 1976]; Urea-denatured hemoglobin + H2O -> ? [Wilkes 1976]; benzyloxycarbonyl-Gly-Phe-Gly-NH2 + H2O -> ? [Wilkes 1988]; Benzyloxycarbonyl-Gly-Phe-NH2 + H2O -> ? [Wilkes 1988, Bayliss 1980, Holmquist 1976]; Furylacryloyl-Gly-Phe-Gly-NH2 + H2O -> ? [Wilkes 1988]; furylacryloyl-Gly-Phe-NH2 + H2O -> ? [Wilkes 1988]; overview: specificity towards extended substrates [Wilkes 1988]; Benzoyl-Gly-Phe-Gly + H2O -> ? [Bayliss 1980]; Benzoyl-Phe-Phe-Gly + H2O -> ? [Bayliss 1980]; Benzyloxycarbonyl-Ala-Phe-NH2 + H2O -> ? [Bayliss 1980]; Benzyloxycarbonyl-Gly-Ala-NH2 + H2O -> ? [Bayliss 1980]; Benzyloxycarbonyl-Gly-Ile-NH2 + H2O -> ? [Bayliss 1980]; Benzyloxycarbonyl-Gly-Leu-NH2 + H2O -> ? [Bayliss 1980, Holmquist 1976]; Benzyloxycarbonyl-Gly-norvaline-NH2 + H2O -> ? [Bayliss 1980]; Benzyloxycarbonyl-Gly-Tyr-NH2 + H2O -> ? [Bayliss 1980]; Benzyloxycarbonyl-Gly-Val-NH2 + H2O -> ? [Bayliss 1980]; Benzyloxycarbonyl-Leu-Phe-NH2 + H2O -> ? [Bayliss 1980]; benzyloxycarbonyl-norvaline-NH2 + H2O -> ? [Bayliss 1980]; Benzyloxycarbonyl-Ser-Phe-NH2 + H2O -> ? [Bayliss 1980]; 2-Furanacryloyl-Gly-(2-hydroxyisohexanoic-acid)-NH2 + H2O -> ? [Holmquist 1976]; Benzoyl-Gly-(2-hydroxyisohexanoic acid)-Ala + H2O -> ? [Holmquist 1976]; Benzoyl-Gly-(2-phenyllactic acid)-Ala + H2O -> ? [Holmquist 1976]; Benzoyl-Gly-(2-phenyllactic acid)-Phe + H2O -> ? [Holmquist 1976]; Benzoyl-Gly-Leu-Ala + H2O -> ? [Holmquist 1976]; Benzoyl-Gly-Phe-Phe + H2O -> ? [Holmquist 1976]; Benzoyl-Phe-(2-phenyllactic acid)-Ala + H2O -> ? [Holmquist 1976]; Benzoyl-Phe-Phe-Ala + H2O -> ? [Holmquist 1976]; benzyloxycarbonyl-Gly-Tyr + H2O -> ? [Holmquist 1976]; azocasein + H2O -> ? [Sonoda 2008]
Metals and ions in Vibrio proteolyticus: Calcium (contains 1.7 mol of calcium per mol of enzyme, after 48 h of dialysis, not essential for activity, Ca2+ likely plays a structural role) [Wilkes 1976]; Zinc (essential for activity) [Wilkes 1976]; Zinc (enzyme contains 1 mol of zinc per mol of enzyme) [Wilkes 1976]; Zinc (zinc enzyme) [Holmquist 1976]
Inhibitors (-) in Vibrio proteolyticus: 3-Phenyl-1-propanol [Wilkes 1988]; 3-Phenylpropionyl-L-Phe (pH-dependence of inhibition) [Wilkes 1988]; 3-Phenylpropionyl-Phe-NH2 [Wilkes 1988]; Acetohydroxamate [Wilkes 1988]; Aminoacyl hydroxamates [Wilkes 1988]; Chloroacetyl-N-hydroxy-L-Phe-L-Ala-L-Ala [Wilkes 1988]; Glycine hydroxamate [Wilkes 1988]; L-Leucine hydroxamate [Wilkes 1988]; L-phenylalanine [Wilkes 1988]; L-phenylalanine hydroxamate [Wilkes 1988]; N-tert-Butoxycarbonyl-L-Phe hydroxamate [Wilkes 1988]; Peptides containing a phenylalanyl residue [Wilkes 1988]; Phe-Ala [Wilkes 1988]; Phe-Ala-Gly [Wilkes 1988]; Phe-Ala-Gly-Gly [Wilkes 1988]; Phosphoryl-L-Phe-Gly-Gly [Wilkes 1988]; Phosphoryl-Phe-Gly-Gly [Wilkes 1988]
KM in Vibrio proteolyticus: 3.5 mM for Furylacryloyl-Gly-Leu-NH2 [Wilkes 1976]; 0.2 mM for benzyloxycarbonyl-Gly-Phe-Gly-NH2 [Wilkes 1988]; 0.32 mM for furylacryloyl-Gly-Phe-NH2 [Wilkes 1988]; overview: effect of residues at P1', P1'' or P2' on Km, influence of the identity of residues remote from scissile bond [Bayliss 1980]; 0.34 mM for Benzyloxycarbonyl-Gly-Phe-NH2 [Bayliss 1980]; 1.2 mM for Benzyloxycarbonyl-Gly-Tyr-NH2 [Bayliss 1980]; 1.8 mM for Benzyloxycarbonyl-Gly-Ala-NH2 [Bayliss 1980]; 1.9 mM for Benzyloxycarbonyl-Gly-Val-NH2 [Bayliss 1980]; 2.1 mM for Benzyloxycarbonyl-Gly-Ile-NH2 [Bayliss 1980]; 2.2 mM for Benzyloxycarbonyl-Gly-Leu-NH2 [Bayliss 1980]; 2.6 mM for benzyloxycarbonyl-norvaline-NH2 [Bayliss 1980]
kcat in Vibrio proteolyticus: 1150 s-1 for benzyloxycarbonyl-Gly-Phe-Gly-NH2 [Wilkes 1988]; overview: effect of residues at P1', P1'' or P2' on turnover number, influence of the identity of residues remote from scissile bond [Bayliss 1980]; 0.4 s-1 for Benzyloxycarbonyl-Gly-Phe-NH2 [Bayliss 1980]; 0.5 s-1 for Benzyloxycarbonyl-Gly-Tyr-NH2 [Bayliss 1980]; 2.5 s-1 for Benzyloxycarbonyl-Gly-Ile-NH2 [Bayliss 1980]; 4 s-1 for Benzyloxycarbonyl-Gly-norvaline-NH2 [Bayliss 1980]; 25 s-1 for Benzyloxycarbonyl-Gly-Leu-NH2 [Holmquist 1976]; 38 s-1 for Benzyloxycarbonyl-Gly-Tyr [Holmquist 1976]; 584 s-1 for Benzyloxycarbonyl-Gly-Phe-NH2 [Holmquist 1976]
Specific activity in Vibrio proteolyticus: 1736 µmol/min/mg (recombinant enzyme, 37°C, pH 7.4) [Sonoda 2008]
Source tissue in Vibrio proteolyticus: culture filtrate [Wilkes 1976]
Post-translational modification in Vibrio proteolyticus: proteolytic modification (enzyme is synthesized as a preproenzyme. The propeptide inhibits the mature enzyme) [Sonoda 2008]
Variants in Vibrio proteolyticus: isolation of a vibriolysin mutant by in vivo random mutagenensis. contrary to wild-type, the mutant is expressed as active mature vibriolysin in Escherichia coli. The N-terminal propeptide of the engineered enzyme is processed and degraded, confirming that the propeptide inhibits the mature enzyme. Two mutations result in the substitution of stop codon for Trp at position 11 in the signal peptide and of Val for Ala at position 183 in the N-terminal propeptide [Sonoda 2008]
Subunits in Vibrio proteolyticus: monomer (1 * 35000 (about), Aeromonas proteolytica, sedimentation equilibrium in presence of guanidine-HCl) [Wilkes 1976]
Molecular weight in Vibrio proteolyticus: 34800 Da (Aeromonas proteolytica, sedimentation equilibrium, sedimentation velocity-diffusion experiments) [Wilkes 1976]; 35000 Da (1 * 35000 (about), Aeromonas proteolytica, sedimentation equilibrium in presence of guanidine-HCl) [Wilkes 1976]
pH optimum in Vibrio proteolyticus: 8 [Wilkes 1976]
Temperature optimum in Vibrio proteolyticus: 25 °C (or 37°C, assay at) [Wilkes 1976]; 37 °C (or 25°C, assay at) [Wilkes 1976]
pH stability in Vibrio proteolyticus: 7-11 (10°C, stable for more than 1 week) [Wilkes 1976]
Thermal stability in Vibrio proteolyticus: 70 °C (heat treatment (70°C) effectively inactivates vibriolysin) [Sonoda 2009]
Stability in Vibrio proteolyticus: Lyophilization and reconstitution results in approximately 20% loss of activity [Wilkes 1976]
Storage in Vibrio proteolyticus: -20°C, Tricine or Tris buffer, stable for several years [Wilkes 1976]
Cloning in Vibrio proteolyticus: expression in Escherichia coli [Sonoda 2008]; expressed in Escherichia coli BL21(DE3) cells. Vibriolysin is not expressed as an active form in Escherichia coli because of the strong inhibitory effect of its N-terminal propeptide. The vibriolysin NprV-R is expressed extracellularly as an active form in Escherichia coli [Sonoda 2009]
Purification in Vibrio proteolyticus: recombinant protein [Sonoda 2008]
Names used in Vibrio proteolyticus: NprV-R (vibriolysin extracellularly expressed as an active mature form in Escherichia coli) [Sonoda 2009]; Vibriolysin [Sonoda 2009]

Protein in Moritella viscosa: B5AX16 [Bjornsdottir 2009, Bjornsdottir 2008]
Natural substrates and products in Moritella viscosa: treatment of Salmo salar macrophage-like cell line SHK-1 cell with peptidase MvP1 does not cause cell death. In SHK-1 cells, isolated MvP1 peptidase stimulates both interleukin 1beta and interleukin 8 expression [Bjornsdottir 2009]; additional information; comment, then products: isolated proteinase MvP1 is non-lethal to salmon at concentrations up to 0.22 microg/g fish. It causes considerable tissue necrosis and hemorrhages at the site of injection, and affects cell-cell adhesions in EPC and BF-2 cell lines, but is not highly cytotoxic. The peptidase partially degrades fish IgM heavy chain but is non-hemolytic (not stated) [Bjornsdottir 2008]
Substrates and products in Moritella viscosa: casein + H2O -> (not stated) [Bjornsdottir 2008]; Collagen + H2O from lumpfish skin; products: (not stated) [Bjornsdottir 2008]; Gelatin + H2O -> (not stated) [Bjornsdottir 2008]; isolated proteinase MvP1 is non-lethal to salmon at concentrations up to 0.22 microg/g fish. It causes considerable tissue necrosis and hemorrhages at the site of injection, and affects cell-cell adhesions in EPC and BF-2 cell lines, but is not highly cytotoxic. The peptidase partially degrades fish IgM heavy chain but is non-hemolytic; products: (not stated) [Bjornsdottir 2008]
Inhibitors (-) in Moritella viscosa: 1,10-phenanthroline 1 mM, 73% loss of activity [Bjornsdottir 2008]; EDTA 1 mM, 16% loss of activity [Bjornsdottir 2008]
Post-translational modification in Moritella viscosa: proteolytic modification the MvP1 propeptide undergoes both N-terminal and C-terminal processing and different C-terminal processing results in the formation of several active isoforms of the mature peptidase [Bjornsdottir 2008]
Subunits in Moritella viscosa: More gene encodes a signal sequence, an N-terminal propeptide, a mature peptidase domain and a C-terminal propeptide [Bjornsdottir 2008]
Temperature optimum in Moritella viscosa: 40 [Bjornsdottir 2008]
Names used in Moritella viscosa: MvP1 [Bjornsdottir 2009]
Specific activity (µmol/min/mg) in Moritella viscosa: 2020 substrate casein, 30°C [Bjornsdottir 2008]
Temperature Range [°C] in Moritella viscosa: 5 35% residual activity [Bjornsdottir 2008]
Temperature Stability [°C] in Moritella viscosa: 50 30 min, 60% residual activity [Bjornsdottir 2008]

Protein in Vibrio cholerae: hap (P24153) [Lutfullah 2008]; serogroup O1 and O139, non-O1/O139 strains and other pathogenic vibrios [Benitez 2016]
Natural substrates and products in Vibrio cholerae: HlyA protein + H2O -> ? (the enzyme degrades HlyA to diminish Vibrio cholerae hemolytic activity) [Benitez 2016]
Metals and ions in Vibrio cholerae: Zn2+ (Zn2+-dependent metalloprotease) [Benitez 2016]
Inhibitors (-) in Vibrio cholerae: N-[(1-carboxy-3-phenylpropyl)-L-phenylalanyl-alpha-L-asparagine] [Lutfullah 2008]
Function in Vibrio cholerae: physiological function (the enzyme exhibits a broad range of potentially pathogenic activities in cell culture and animal models. The activities include the covalent modification of other toxins, the degradation of the protective mucus barrier and disruption of intestinal tight junctions) [Benitez 2016]
Localisation in Vibrio cholerae: extracellular (secretion of HA/protease into the extracellular medium is a two stage process. First, the preproprotein or primary translation product is translocated through the cytoplasmic membrane with removal of its signal peptide by a Sec-dependent mechanism. Second, the proprotein folds in the periplasmic space and is secreted across the outer membrane via the type II secretion system, a multiprotein complex encoded by 12 eps (extracellular protein secretion) genes) [Benitez 2016]
Source tissue in Vibrio cholerae: culture fluid (secretion of HA/protease into the extracellular medium is a two stage process. First, the preproprotein or primary translation product is translocated through the cytoplasmic membrane with removal of its signal peptide by a Sec-dependent mechanism. Second, the proprotein folds in the periplasmic space and is secreted across the outer membrane via the type II secretion system, a multiprotein complex encoded by 12 eps (extracellular protein secretion) genes) [Benitez 2016]
Post-translational modification in Vibrio cholerae: proteolytic modification (secretion of HA/protease into the extracellular medium is a two stage process. First, the preproprotein or primary translation product is translocated through the cytoplasmic membrane with removal of its signal peptide by a Sec-dependent mechanism. Second, the proprotein folds in the periplasmic space and is secreted across the outer membrane via the type II secretion system, a multiprotein complex encoded by 12 eps (extracellular protein secretion) genes. Removal of the HA/protease propeptide and C-terminal processing is presumed to occur in the extracellular medium through an autocatalytic mechanism) [Benitez 2016]
Names used in Vibrio cholerae: hemagglutinin/protease HA/P [Lutfullah 2008]; HA/protease [Benitez 2016]; hAPA [Benitez 2016]

Protein in Pseudoalteromonas sp. SM495: B6E623 [Xie 2009]
Substrates and products in Pseudoalteromonas sp. SM495: 3-(2-furylacryloyl)glycyl-L-leucine + H2O -> ? [Xie 2009]; casein + H2O -> ? [Xie 2009]
kcat/KM in Pseudoalteromonas sp. SM495: 2.55 mM-1 s-1 for 3-(2-furylacryloyl)glycyl-L-leucine (at 25°C, at pH 7,5) [Xie 2009]
pH optimum in Pseudoalteromonas sp. SM495: 7.5 (using casein as substrate, at 60°C) [Xie 2009]
Temperature optimum in Pseudoalteromonas sp. SM495: 57 °C (using casein as substrate, at pH 7.5) [Xie 2009]
Temperature range in Pseudoalteromonas sp. SM495: 40-70 °C [Xie 2009]
Thermal stability in Pseudoalteromonas sp. SM495: 55-64 °C (the melting temperature is at 64°C, the half-life at 55°C is 82 min, the half-life at 60°C is 20 min) [Xie 2009]
Cloning in Pseudoalteromonas sp. SM495: expressed in Escherichia coli BL21(DE3) cells [Xie 2009]
Purification in Pseudoalteromonas sp. SM495: ammonium sulfate precipitation and DEAE-Sepharose column chromatography [Xie 2009]
Names used in Pseudoalteromonas sp. SM495: E495 [Xie 2009]

Protein in Pseudoalteromonas sp. SM9913: A1DRD5 [Xie 2009]
Substrates and products in Pseudoalteromonas sp. SM9913: 3-(2-furylacryloyl)glycyl-L-leucine + H2O -> ? [Xie 2009]; casein + H2O -> ? [Xie 2009]
kcat/KM in Pseudoalteromonas sp. SM9913: 1.32 mM-1 s-1 for 3-(2-furylacryloyl)glycyl-L-leucine (at 25°C, at pH 8.0) [Xie 2009]
pH optimum in Pseudoalteromonas sp. SM9913: 8 (using casein as substrate, at 60°C) [Xie 2009]
Temperature optimum in Pseudoalteromonas sp. SM9913: 57 °C (using casein as substrate, at pH 8.0) [Xie 2009]
Temperature range in Pseudoalteromonas sp. SM9913: 40-70 °C [Xie 2009]
Thermal stability in Pseudoalteromonas sp. SM9913: 55-64 °C (the melting temperature is at 64°C, the half-life at 55°C is 90 min, the half-life at 60°C is 23 min) [Xie 2009]
Cloning in Pseudoalteromonas sp. SM9913: expressed in Escherichia coli BL21(DE3) cells [Xie 2009]
Purification in Pseudoalteromonas sp. SM9913: ammonium sulfate precipitation and DEAE-Sepharose column chromatography [Xie 2009]
Names used in Pseudoalteromonas sp. SM9913: MCP-02 [Xie 2009]

Protein in Vibrio cholerae serotype O1: studied in [Iqbal 2011]
Metals and ions in Vibrio cholerae serotype O1: Zn2+ (a zinc metalloprotease) [Iqbal 2011]
Post-translational modification in Vibrio cholerae serotype O1: proteolytic modification (recombinant pro-vibriolysin is cleaved to the 35 kDA mature vibriolysin) [Iqbal 2011]
Subunits in Vibrio cholerae serotype O1: x * 45000, pro-vibriolysin, SDS-PAGE, x * 35000, vibriolysin, SDS-PAGE [Iqbal 2011]; alpha and beta secondary structure analysis, circular dichroism, overview [Iqbal 2011]
Molecular weight in Vibrio cholerae serotype O1: 35000 Da (x * 45000, pro-vibriolysin, SDS-PAGE, x * 35000, vibriolysin, SDS-PAGE) [Iqbal 2011]; 45000 Da (x * 45000, pro-vibriolysin, SDS-PAGE, x * 35000, vibriolysin, SDS-PAGE) [Iqbal 2011]
Cloning in Vibrio cholerae serotype O1: expression of pro-vibriolysin in Escherichia coli and cleavage of the N-terminal propeptide [Iqbal 2011]
Purification in Vibrio cholerae serotype O1: recombinant processed 35 kDa vibriolysin from Escherichia coli by anion exchange chromatography and gel filtration to homogeneity [Iqbal 2011]

Subunits in unnamed organism: More comparative sequence-structure analysis and molecular dynamics simulations to reveal the molecula features of cold adaptation of enzyme. Enzyme has fewer arginines, a lower Arg/(Lys+Arg) ratio, a lower fraction of large aliphatic residues, more methionines, more serines, and more of the thermolabile amino acid asparagine than other thermolysin enzymes. Additionally, the enzyme has fewer intramolecular cation-pi electron interactions and fewer hydrogen bonds than its pseudolysin or thermolysin counterparts Antarctic bacterium str. 643 [Adekoya 2006]
Organism in unnamed organism: Antarctic bacterium str. 643 Q9KH34 precursor [Adekoya 2006]

References:
[Wilkes 1976] Wilkes, S.H.; Prescott, J.M. Aeromonas neutral protease (1976), Methods Enzymol., 45, 404-415.
[Wilkes 1988] Wilkes, S.H.; Bayliss, M.E.; Prescott, J.M. Critical ionizing groups in Aeromonas neutral protease (1988), J. Biol. Chem., 263, 1821-1825.
[Bayliss 1980] Bayliss, M.E.; Wilkes, S.H.; Prescott, J.M. Aeromonas neutral protease: specificity toward extended substrates (1980), Arch. Biochem. Biophys., 204, 214-219.
[Holmquist 1976] Holmquist, B.; Vallee, B.L. Esterase activity of zinc neutral proteases (1976), Biochemistry, 15, 101-107.
[Adekoya 2006] Adekoya, O.A.; Helland, R.; Willassen, N.P.; Sylte, I. Comparative sequence and structure analysis reveal features of cold adaptation of an enzyme in the thermolysin family (2006), Proteins, 62, 435-449.
[Lutfullah 2008] Lutfullah, G.; Amin, F.; Khan, Z.; Azhar, N.; Azim, M.K.; Noor, S.; Shoukat, K. Homology modeling of hemagglutinin/protease [HA/P (vibriolysin)] from Vibrio cholerae: Sequence comparision, residue interactions and molecular mechanism (2008), Protein J., 27, 105-114.
[Bjornsdottir 2009] Bjornsdottir, B.; Fast, M.D.; Sperker, S.A.; Brown, L.L.; Gudmundsdottir, B.K. Effects of Moritella viscosa antigens on pro-inflammatory gene expression in an Atlantic salmon (Salmo salar Linnaeus) cell line (SHK-1) (2009), Fish Shellfish Immunol., 26, 858-863.
[Sonoda 2008] Sonoda, H.; Sugimura, A. Extracellular production of active vibriolysin engineered by random mutagenesis in Escherichia coli (2008), Protein Expr. Purif., 62, 153-159.
[Bjornsdottir 2008] Bjornsdottir, B.; Fridjonsson, O.H.; Magnusdottir, S.; Andresdottir, V.; Hreggvidsson, G.O.; Gudmundsdottir, B.K. Characterisation of an extracellular vibriolysin of the fish pathogen Moritella viscosa (2008), Vet. Microbiol., 136, 326-334.
[Sonoda 2009] Sonoda, H.; Daimon, K.; Yamaji, H.; Sugimura, A. Efficient production of active Vibrio proteolyticus aminopeptidase in Escherichia coli by co-expression with engineered vibriolysin (2009), Appl. Microbiol. Biotechnol., 84, 191-198.
[Xie 2009] Xie, B.B.; Bian, F.; Chen, X.L.; He, H.L.; Guo, J.; Gao, X.; Zeng, Y.X.; Chen, B.; Zhou, B.C.; Zhang, Y.Z. Cold adaptation of zinc metalloproteases in the thermolysin family from deep sea and arctic sea ice bacteria revealed by catalytic and structural properties and molecular dynamics: new insights into relationship between conformational flexibility and hydr (2009), J. Biol. Chem., 284, 9257-9269.
[Iqbal 2011] Iqbal, A.; Azim, M.K.; Hashmi, N.; Ali, S.A.; Musharaf, S.G. Structural characterization of metalloprotease vibriolysin of cholera pathogen Vibrio cholerae (2011), Protein Pept. Lett., 18, 287-294.
[Benitez 2016] Benitez, J.A.; Silva, A.J. Vibrio cholerae hemagglutinin(HA)/protease An extracellular metalloprotease with multiple pathogenic activities (2016), Toxicon, 115, 55-62 .